15-cis-Phytoene (cpd03211) in ModelSEED biochemistry

formula C40H64, charge 0, mass 544.0; SMILES CC(C)=CCC/C(C)=C/CC/C(C)=C/CC/C(C)=C/C=C\C=C(/C)CC/C=C(\C)CC/C=C(\C)CCC=C(C)C; InChIKey YVLPJIGOMTXXLP-BHLJUDRVSA-N

Synonyms: (6E,10E,14E,16Z,18E,22E,26E)-2,6,10,14,19,23,27,31-octamethyldotriaconta-2,6,10,14,16,18,22,26,30-nonaene; 15-cis-7,8,11,12,7',8',11',12'-octahydro-psi,psi-carotene; cis-phytoene

KEGG C05421; MetaCyc CPD-12321; ChEBI 27787

Formed in:
- Prephytoene diphosphate <=> PPi + 15-cis-Phytoene (rxn02945, EC 2.5.1.32)
- 2 H2 + 9,9'-Di-cis-zeta-carotene => 15-cis-Phytoene (rxn07341, EC 1.14.99.-)
- 2 Plastoquinol-9 + 9,15,9'-tricis-zeta-Carotene => 15-cis-Phytoene + 2 Plastoquinone A (rxn21666, EC 1.3.5.5)
- Plastoquinol-9 + 15,9'-dicis-Phytofluene => 15-cis-Phytoene + Plastoquinone A (rxn22681)
- 2 trans,trans,cis-Geranylgeranyl diphosphate => 2 PPi + 15-cis-Phytoene (rxn23581, EC 2.5.1.32)
- 2 Geranylgeranyl diphosphate => 2 PPi + 15-cis-Phytoene (rxn40063, EC 2.5.1.32)
Consumed in:
- 15-cis-Phytoene <=> 4 H+ + 9,9'-Di-cis-zeta-carotene (rxn15681, EC 1.14.99.-)
- 15-cis-Phytoene + 2 Plastoquinone <=> 2 Plastoquinol + 9,15,9'-tricis-zeta-Carotene (rxn16495, EC 1.3.5.5)
- 15-cis-Phytoene + Plastoquinone <=> Plastoquinol + 15,9'-dicis-Phytofluene (rxn16496, EC 1.3.5.5)
- 15-cis-Phytoene + 3 A <=> Neurosporene + 3 AH2 (rxn16537, EC 1.3.99.28)
- 15-cis-Phytoene + A <=> Phytofluene + AH2 (rxn16538, EC 1.3.99.28, 1.3.99.29)
- 15-cis-Phytoene + 2 A <=> zeta-Carotene + 2 AH2 (rxn16539, EC 1.3.99.29)
- 15-cis-Phytoene + 5 A <=> 5 AH2 + 3,4-Dehydrolycopene (rxn16549, EC 1.3.99.30)
- 15-cis-Phytoene + 4 A <=> Lycopene + 4 AH2 (rxn16562, EC 1.3.99.31)
- 15-cis-Phytoene + 3 Acceptor <=> Neurosporene + 3 Donor-H2 (rxn22686, EC 1.3.99.28)
- 15-cis-Phytoene + 2 Acceptor <=> zeta-Carotene + 2 Donor-H2 (rxn22876, EC 1.3.99.29)
- 15-cis-Phytoene + 5 Acceptor <=> 3,4-Dehydrolycopene + 5 Donor-H2 (rxn22879, EC 1.3.99.30)
- 15-cis-Phytoene + 4 Acceptor <=> Lycopene + 4 Donor-H2 (rxn22880, EC 1.3.99.31)
- 15-cis-Phytoene + Acceptor <=> Phytofluene + Donor-H2 (rxn24571, EC 1.3.99.-)
- 15-cis-Phytoene + Plastoquinone A <=> Plastoquinol-9 + 15,9'-dicis-phytofluene (rxn28892, EC 1.3.5.5)
- 4 H+ + 15-cis-Phytoene + 2 Plastoquinone A <=> 9,15,9'-tricis-zeta-Carotene + 2 plastoquinol A (rxn37616, EC 1.3.5.5)
- 2 H+ + 15-cis-Phytoene + Plastoquinone A <=> 15,9'-dicis-Phytofluene + plastoquinol A (rxn37621, EC 1.3.5.5)
- 15-cis-Phytoene + 4 Sulfur-Acceptors <=> 8 H+ + Lycopene + 4 Donor-H2 (rxn48994)
- 15-cis-Phytoene + 2 a plastoquinone <=> 9,15,9'-tricis-zeta-Carotene + 2 a plastoquinol (rxn49945)
- 15-cis-Phytoene + 3 Sulfur-Acceptors <=> 6 H+ + Neurosporene + 3 Donor-H2 (rxn49965)
- 15-cis-Phytoene + Sulfur-Acceptors <=> 2 H+ + Phytofluene + Donor-H2 (rxn49966)
- 15-cis-Phytoene + 2 Sulfur-Acceptors <=> 4 H+ + zeta-Carotene + 2 Donor-H2 (rxn49969)
- 15-cis-Phytoene + 5 Sulfur-Acceptors <=> 10 H+ + 3,4-Dehydrolycopene + 5 Donor-H2 (rxn49983)
- 15-cis-Phytoene + a plastoquinone <=> 15,9'-dicis-Phytofluene + a plastoquinol (rxn52225)